Caption: The G12/13-mediated signaling pathway interacts with diverse proteins at various levels. Upon ligand binding, GPCRs catalyze the exchange of GDP for GTP on Gα 13 subunits resulting in activation of the Gα subunit and release of Gβγ. Both Gα-GTP and free Gβγ interact with diverse downstream effectors. LARG is an effector for Gα13, which is a GEF for the monomeric GTPase RhoA. Upon binding of Gα13-GTP to LARG, the DH/PH domains activate RhoA by facilitating the exchange of GDP for GTP. LARG, in turn, stimulates the intrinsic GTPase activity of Gα13 through its N-terminal RH domain. Gα-GDP dissociates from effectors and reassociates with Gβγ to terminate the signal. Thus, regulation of the G protein cycle of activation and deactivation profoundly affects the cellular response. The amplitude and duration of the signal response are determined by the amount of GTPbound Gα subunit. A dotted line indicates evidence for direct activation of LARG without activated Gα13. Domains: RH = RGS (regulator of G protein signaling) homology; DH = Dbl homology; PH = pleckstrin homology; PDZ = PSD-95/SA90-Discs-large-ZO-1. See the text for details.
Paper: Regulation and Physiological Functions of G12/13-Mediated Signaling Pathways. Nobuchika Suzuki, et al. Neurosignals. 2009 Feb;17(1):55-70. PMC2836950, F1
Pathway figure: The G12/13-mediated signaling pathway interacts with diverse proteins at various levels
